microRNA: hsa-miR-4417
Species: Homo sapiens
Database: miRTarBase
Content: experimentally tested microRNA to target interactions; genes are those of the organism named

Weak evidence from HITS-CLIP, PMID 19536157 (7):
CPT1A, HLA-B, NINJ1, NT5C, POLL, PXDC1, TMPRSS6

Weak evidence from HITS-CLIP, PMID 23313552 (2):
- ZNF529 (zinc finger protein 529)
- OTUD5 (OTU deubiquitinase 5)

Weak evidence from HITS-CLIP, PMID 23824327 (6):
ZNF878, DARS2, AASDHPPT, ZNF581, DNAL1, UBE2D4

Weak evidence from HITS-CLIP, PMID 24906430 (1):
SATB1

Weak evidence from PAR-CLIP, PMID 20371350 (4):
- RUNX1 (RUNX family transcription factor 1)
- RNF4 (ring finger protein 4)
- SMAD5 (SMAD family member 5)
- ID4 (inhibitor of DNA binding 4)

Weak evidence from PAR-CLIP, PMID 21572407 (1):
ARSJ

Weak evidence from PAR-CLIP, PMID 22012620 (1):
FADS6

Weak evidence from PAR-CLIP, PMID 23446348 (5):
FXYD5 ORAI2 RTL8A WSB1 ZNF703

Weak evidence from PAR-CLIP, PMID 23592263 (14):
TRIM44, SESN2, RNF121, KBTBD12, WDR81, POTEG, POTEM, SHMT2, PHF19, KCNK3, SLC9A1, FDX1, EIF5AL1, CCNF

Weak evidence from PAR-CLIP, PMID 26701625 (14):
- FGF19 (fibroblast growth factor 19)
- FSCN1 (fascin actin-bundling protein 1)
- NUMBL (NUMB like endocytic adaptor protein)
- SLC7A1 (solute carrier family 7 member 1)
- PTPRJ (protein tyrosine phosphatase receptor type J)
- ELL (elongation factor for RNA polymerase II)
- DIRAS1 (DIRAS family GTPase 1)
- ADGRL1 (adhesion G protein-coupled receptor L1)
- MLF2 (myeloid leukemia factor 2)
- AKT1S1 (AKT1 substrate 1)
- ADM2 (adrenomedullin 2)
- ARHGDIA (Rho GDP dissociation inhibitor alpha)
- INAFM1 (InaF motif containing 1)
- TRMT5 (tRNA methyltransferase 5)

Weak evidence from PAR-CLIP, PMID 27292025 (4):
SKI, RAB5C, ORC6, SLC12A7
